Compound: 1-Methyl-4-phenyl-1,2,3,6-tetrahydropyridine N-oxide
KEGG compound C04731

[Properties]
* Formula: C12H15NO
* Exact mass: 189.1154
* Mol weight: 189.2536

[Reactions]
* 1-Methyl-4-phenyl-1,2,3,6-tetrahydropyridine + NADPH + H+ + Oxygen <=> 1-Methyl-4-phenyl-1,2,3,6-tetrahydropyridine N-oxide + NADP+ + H2O (R04523, EC 1.14.13.8)

[Cross-references]
* PubChem: 7302
* ChEBI: 17472
* NIKKAJI: J418.298G
